Pathway: alpha-ribazole biosynthesis
Organism: Pseudomonas syringae pv. syringae (strain B728a)

Class: Nucleoside biosynthesis

Sub-pathway: alpha-ribazole from 5,6-dimethylbenzimidazole
Step 1 of 2: Nicotinate-nucleotide--dimethylbenzimidazole phosphoribosyltransferase, gene cobT (Psyr_3674), UniProt Q4ZQ66, EC 2.4.2.21
  5,6-dimethylbenzimidazole + nicotinate beta-D-ribonucleotide = alpha-ribazole 5'-phosphate + nicotinate + H(+) [RHEA:11196]
  Function: Catalyzes the synthesis of alpha-ribazole-5'-phosphate from nicotinate mononucleotide (NAMN) and 5,6-dimethylbenzimidazole (DMB).
  Evidence for the pathway: by sequence model
